A compound

## Properties
  Formula: C3H2O
  Exact mass: 54.0106
  Mol weight: 54.05

## Reactions
  this compound + NAD+ + H2O <=> Propynoate + NADH + H+ (R02940, EC 1.2.1.3)
  PQQH2 + Propynoate <=> this compound + PQQ + H2O (R03535, EC 1.2.5.2)
  2-Propyn-1-ol + 2 Ferricytochrome c <=> this compound + 2 Ferrocytochrome c + 2 H+ (R05062, EC 1.1.2.8)

The compound described above: 2-Propynal
KEGG compound C05985
Also called: 2-Propyn-1-al; Propiolaldehyde

## Cross-references
  CAS: 624-67-9
  PubChem: 8263
  NIKKAJI: J38.007E
